ModelSEED biochemistry: EC 1.14.13 (part 1 of 9)

1155 reactions.

rxn00050 (rxn00050): O2 + 2 4-Imidazolone-5-propanoate => 2 Hydantoin-propionate. EC 1.14.13.-
rxn01059 (rxn01059): NADPH + O2 + H+ + Cholesterol <=> H2O + NADP + Cholesterol-5alpha,6beta-epoxide. EC 1.14.13.-
cholesterol,NADPH:oxygen oxidoreductase (5beta,6beta-epoxidizing) (rxn01060): NADPH + O2 + H+ + Cholesterol => H2O + NADP + Cholesterol-5beta,6beta-epoxide. EC 1.14.13.-; KEGG R01453
Monophenol,L-dopa:oxygen oxidoreductase (rxn01716): NADH + O2 + H+ + Tyramine => H2O + NAD + Dopamine. EC 1.14.13.-, 1.14.18.1; KEGG R02383
TOLUENE-SIDE-CHAIN-MONOOXYGENASE-RXN.c (rxn01852): NADH + O2 + H+ + Toluol => H2O + NAD + Phenylcarbinol. EC 1.14.13.-, 1.14.15.-; MetaCyc TOLUENE-SIDE-CHAIN-MONOOXYGENASE-RXN; also called toluene monooxygenase (pWW0)
RXN-7875.c (rxn01965): NADPH + O2 + H+ + Cholesterol => H2O + NADP + 22beta-Hydroxycholesterol. EC 1.14.13.-, 1.14.15.6; MetaCyc RXN-7875
Toluene,NADPH:oxogen oxidoreductase (3-hydroxylating) (rxn02541): NADPH + O2 + H+ + Toluol => H2O + NADP + m-Cresol. EC 1.14.13.-; KEGG R03562
R07440 (rxn02554): NADPH + O2 + H+ + Ferulate => H2O + NADP + 5-Hydroxyferulate. EC 1.14.13.-; KEGG R07440; MetaCyc RXN-1121
rxn02701 (rxn02701): NADPH + O2 + H+ + Indolelactate => H2O + NADP + 6-Hydroxyindolelactate. EC 1.14.13.-
rxn02707 (rxn02707): O2- + beta-Carotene => Zeaxanthin. EC 1.14.13.-; not balanced as written (CI:1)
R04789 (rxn03277): NADPH + O2 + H+ + 5-Cholestene => H2O + NADP + 5,6beta-Epoxy-5beta-cholestane. EC 1.14.13.-; KEGG R04789
7alpha-hydroxycholest-4-en-3-one,NADPH:oxygen oxidoreductase(12alpha-hydroxylating) (rxn03297): NADPH + O2 + H+ + 7alpha-Hydroxycholest-4-en-3-one => H2O + NADP + 7alpha,12alpha-Dihydroxycholest-4-en-3-one. EC 1.14.13.-, 1.14.13.95; KEGG R04826; MetaCyc 1.14.13.95-RXN; also called 7alpha-hydroxy-4-cholesten-3-one 12alpha-monooxygenase; 7alpha-hydroxycholest-4-en-3-one 12alpha-hydroxylase; 7alpha-hydroxycholest-4-en-3-one,NADPH:oxygen; 7alpha-hydroxycholest-4-en-3-one,NADPH:oxygen oxidoreductase (12alpha-hydroxylating)
R04980 (rxn03388): NADPH + O2 + H+ + 2-Hexaprenylphenol => H2O + NADP + 2-Hexaprenyl-6-hydroxyphenol. EC 1.14.13.-; KEGG R04980
R04982 (rxn03390): O2 + 2-Hexaprenyl-6-methoxyphenol => H2O + 2-Hexaprenyl-6-methoxy-1,4-benzoquinone. EC 1.14.13.-; KEGG R04982; BiGG 2HP6MPMOm; also called 2-Hexaprenyl-6-methoxyphenol monooxygenase
R04984 (rxn03392): NADPH + O2 + 2-Hexaprenyl-3-methyl-6-methoxy-1,4-benzoquinone => H2O + NADP + 2-Hexaprenyl-3-methyl-5-hydroxy-6-methoxy-1,4-benzoquinone. EC 1.14.13.-; KEGG R04984
R04987 (rxn03394): NADPH + O2 + H+ + 2-Octaprenylphenol => H2O + NADP + 2-Octaprenyl-6-hydroxyphenol. EC 1.14.13.-; KEGG R04987; MetaCyc 2-OCTAPRENYLPHENOL-HYDROX-RXN; Rhea 27790, 27791, 27792, 27793
R04989 (rxn03396): NADPH + O2 + 2-Octaprenyl-6-methoxyphenol => H2O + NADP + H+ + 2-Octaprenyl-6-methoxy-1,4-benzoquinone. EC 1.14.13.-; KEGG R04989; not balanced as written (CI:2)
R05258 (rxn03571): NADPH + O2 + H+ + PNP => H2O + NADP + Nitrite + Chinone. EC 1.14.13.-, 1.14.13.167; KEGG R05258; MetaCyc RXN-8739; Rhea 34327, 34328, 34329, 34330; also called 4-nitrophenol 4-monooxygenase; 4-nitrophenol,NADPH:oxygen 4-oxidoreductase (4-hydroxylating, nitrite-forming)
R05266 (rxn03578): NADH + O2 + H+ + p-Cymene => H2O + NAD + p-Cumic alcohol. EC 1.14.13.-; KEGG R05266; MetaCyc RXN-661; also called p-cymene methyl hydroxylase
R05281 (rxn03593): NADH + O2 + H+ + Tosylate => H2O + NAD + 4-Sulfobenzyl alcohol. EC 1.14.13.-, 1.14.99.-; KEGG R05281; MetaCyc TSMOS-RXN; Rhea 51024, 51025, 51026, 51027; also called toluene-sulfonate methyl-monooxygenase; toluene-sulphonate methyl-monooxygenase
4-chlorophenol,NADPH:oxygen oxidoreductase (6-hydroxylating) (rxn03741): NADPH + O2 + H+ + p-Chlorophenol => H2O + NADP + 4-Chlorocatechol. EC 1.14.13.-, 1.14.13.20, 1.14.13.7; KEGG R05441; MetaCyc RXN-10125
R05446 (rxn03746): 2 NADH + O2 + H+ + 2,5-Dichlorohydroquinone => H2O + 2 NAD + Cl- + 5-Chloro-1,2,4-trihydroxybenzene. EC 1.14.13.-; KEGG R05446
R05447 (rxn03747): 2 NADH + O2 + H+ + 2,4,5-Trichlorophenol => H2O + 2 NAD + Cl- + 2,5-Dichlorohydroquinone. EC 1.14.13.-; KEGG R05447
R05448 (rxn03748): NADH + O2 + 2 H+ + 2,6-Dichlorophenol => H2O + NAD + 2,6-Dichlorohydroquinone. EC 1.14.13.-; KEGG R05448
R05449 (rxn03749): 2 NADH + O2 + 2 H+ + 2,4,6-Trichlorophenol => H2O + 2 NAD + Cl- + 2,6-Dichlorohydroquinone. EC 1.14.13.-; KEGG R05449
R05450 (rxn03750): NADH + O2 + H+ + 2-Hydroxyphenylacetate => H2O + NAD + Homogentisate. EC 1.14.13.-; KEGG R05450
R05487 (rxn03783): NADH + O2 + PACT => H2O + NAD + 2-Hydroxyphenylacetate. EC 1.14.13.-; KEGG R05487; MetaCyc RXN-12489
rxn03784 (rxn03784): H2O + NADP + Styrene oxide => NADPH + O2 + FAD + H+ + Styrene. EC 1.14.13.-; not balanced as written (MI:C:-27/H:-31/N:-9/O:-15/P:-2|CI:2)
phenanthrene 9,10-monooxygenase (rxn03925): NADH + O2 + H+ + Phenanthrene => H2O + NAD + Phenanthrene-9,10-oxide. EC 1.14.13.-; KEGG R05653
phenanthrene 1,2-monooxygenase (rxn03926): NADH + O2 + H+ + Phenanthrene => H2O + NAD + Phenanthrene-1,2-oxide. EC 1.14.13.-; KEGG R05654
R05655 (rxn03927): NADH + O2 + H+ + Phenanthrene => H2O + NAD + 1-Phenanthrol. EC 1.14.13.-; KEGG R05655
2-Octaprenyl-3-methyl-6-methoxy-1,4-benzoquinone ,NADPH2:oxygen oxidoreductase (rxn04139): NADPH + O2 + H+ + 2-Octaprenyl-3-methyl-6-methoxy-1,4-benzoquinone => H2O + NADP + 2-Octaprenyl-3-methyl-5-hydroxy-6-methoxy-1,4-benzoquinone. EC 1.14.13.-; KEGG R06146; also called 2-Octaprenyl-3-methyl-6-methoxy-1,4-benzoquinone ,NADPH2:oxygen
R06352 (rxn04225): Levopimaradiene => Levopimarinol. EC 1.14.13.-; KEGG R06352; not balanced as written (MI:O:1)
R06353 (rxn04226): Neoabietadiene => Neoabietol. EC 1.14.13.-; KEGG R06353; not balanced as written (MI:O:1)
R06355 (rxn04228): Levopimarinol => 2 H+ + Levopimarinal. EC 1.14.13.-; dG'0 -6.6 +/- 0.5 kcal/mol (eQuilibrator); KEGG R06355; not balanced as written (CI:2)
R06356 (rxn04229): Neoabietol => 2 H+ + Neoabietal. EC 1.14.13.-; dG'0 -6.6 +/- 0.5 kcal/mol (eQuilibrator); KEGG R06356; not balanced as written (CI:2)
alpha-Pinene monooxygenase (rxn04269): NADH + O2 + H+ + alpha-Pinene => H2O + NAD + alpha-Pinene-oxide. EC 1.14.13.-, 1.14.13..-, 1.14.13.155; KEGG R06406; MetaCyc RXN-12972; Rhea 32891, 32892, 32893, 32894
R06454 (rxn04315): NADPH + O2 + 8,8a-Deoxyoleandolide => H2O + NADP + H+ + Oleandolide. EC 1.14.13.-; KEGG R06454; MetaCyc RXN-12913; also called 8,8a-deoxyoleandolide monooxygenase; not balanced as written (CI:2)
R06572 (rxn04426): NADPH + O2 + H+ + Ferulaldehyde => H2O + NADP + 5-Hydroxyconiferaldehyde. EC 1.14.13.-; KEGG R06572; MetaCyc RXN-1142
R06573 (rxn04427): NADPH + O2 + H+ + Coniferol => H2O + NADP + 5-Hydroxyconiferyl alcohol. EC 1.14.13.-; KEGG R06573; MetaCyc RXN-1144
R06579 (rxn04433): p-Coumaraldehyde => Caffeyl aldehyde. EC 1.14.13.-; KEGG R06579; not balanced as written (MI:O:1)
aklavinone,NADPH:oxygen oxidoreductase (rxn04515): Aklavinone => epsilon-Rhodomycinone. EC 1.14.13.-; KEGG R06683; not balanced as written (MI:O:1)
R06851 (rxn04666): NADPH + O2 + H+ + Quinol => H2O + NADP + Hydroxyquinol. EC 1.14.13.-; KEGG R06851
R06884 (rxn04693): NADH + O2 + H+ + Bisphenol A => H2O + NAD + 2,2-Bis(4-hydroxyphenyl)-1-propanol. EC 1.14.13.-; KEGG R06884; Rhea 31567, 31568, 31569, 31570
R06890 (rxn04699): NADPH + O2 + H+ + p-Ethylphenol => H2O + NADP + 1-(4'-Hydroxyphenyl)ethanol. EC 1.14.13.-; KEGG R06890
R06916 (rxn04725): NADH + O2 + H+ + 1-Methylnaphthalene => H2O + NAD + 1-Naphthalenemethanol. EC 1.14.13.-; KEGG R06916
R06926 (rxn04735): NADH + O2 + H+ + 2-Methylnaphthalene => H2O + NAD + (2-Naphthyl)methanol. EC 1.14.13.-; KEGG R06926
R07056 (rxn04862): NADPH + O2 + H+ + Linoleate <=> H2O + NADP + 12(13)-EpOME. EC 1.14.13.-, 1.14.14.1; KEGG R07056; MetaCyc RXN-9703
p-coumaroyl-CoA:caffeoyl-CoA 3-hydroxylase (rxn05139): 4-Coumaroyl-CoA => Caffeoyl-CoA. EC 1.14.13.-; KEGG R07436; not balanced as written (MI:O:1)
L-amino acid,NADPH:oxygen oxidoreductase (N-hydroxylating) (rxn05950): NADPH + O2 + H+ + L-Amino acid <=> H2O + NADP + N-Hydroxy-amino acid. EC 1.14.13.-; KEGG R01260
R03611 (rxn06424): H2O + Calcidiol + Oxidizedferredoxin <=> O2 + 2 H+ + Vitamin D3 + Reducedferredoxin. EC 1.14.13.-; KEGG R03611; MetaCyc RXN-9829; also called calcidiol synthase; vitamin D 25-hydroxylase
R04009 (rxn06553): CO2 + Aldoxime <=> 2 H+ + 2-Oxoacid oxime. EC 1.14.13.-; KEGG R04009
rxn06786 (rxn06786): NADPH + 5-Cholestene <=> H2O + NADP + 5,6beta-Epoxy-5alpha-cholestane. EC 1.14.13.-; not balanced as written (CPDFORMERROR)
R05488 (rxn06921): NADPH + O2 + FAD + 3 H+ + Styrene => H2O + NADP + FADH2 + Styrene oxide. EC 1.14.13.-; KEGG R05488; not balanced as written (CI:-2)
6-Oxocampestanol,NADPH:brassinosteroid C22alpha-hydroxylase (rxn07274): NADPH + O2 + H+ + 6-Oxocampestanol => H2O + NADP + Cathasterone. EC 1.14.13.-; KEGG R07430; MetaCyc RXN-715
Campesterol,NADPH:brassinosteroid C22alpha-hydroxylase (rxn07278): NADPH + O2 + H+ + Campesterol => H2O + NADP + 22alpha-Hydroxy-campesterol. EC 1.14.13.-; KEGG R07445; MetaCyc RXN-4225
Campest-4-en-3-one,NADPH:brassinosteroid C22alpha-hydroxylase (rxn07285): NADPH + O2 + H+ + Campest-4-en-3-one => H2O + NADP + 22alpha-Hydroxy-campest-4-en-3-one. EC 1.14.13.-; KEGG R07452; MetaCyc RXN-4231
5alpha-Campestan-3-one,NADPH:brassinosteroid C22alpha-hydroxylase (rxn07286): NADPH + O2 + H+ + 5alpha-Campestan-3-one => H2O + NADP + 22alpha-Hydroxy-5alpha-campestan-3-one. EC 1.14.13.-; KEGG R07453; MetaCyc RXN-4230
Campesterol,NADPH:brassinosteroid C22alpha-hydroxylase (rxn07287): NADPH + O2 + H+ + Campestanol => H2O + NADP + 6-Deoxocathasterone. EC 1.14.13.-; KEGG R07454; MetaCyc RXN-773
alpha-carotene,NADH:oxygen 3-oxidoreductase (rxn07361): alpha-Carotene => Zeinoxanthin. EC 1.14.13.-, 1.14.13.129; KEGG R07530; also called BETA-OHASE 1 (BETA-HYDROXYLASE 1); beta-carotene hydroxylase; not balanced as written (MI:O:1)
R07554 (rxn07385): (2'S)-Deoxymyxol 2'-(2,4-di-O-methyl-alpha-L-fucoside) => (3R,2'S)-Myxol 2'-(2,4-di-O-methyl-alpha-L-fucoside). EC 1.14.13.-; KEGG R07554; not balanced as written (MI:O:1)
R07556 (rxn07387): (2'S)-Deoxymyxol 2'-alpha-L-fucoside => (3R,2'S)-Myxol 2'-alpha-L-fucoside. EC 1.14.13.-; KEGG R07556; not balanced as written (MI:O:1)
beta-carotene,NADH:oxygen 3-oxidoreductase (rxn07389): beta-Carotene => beta-Cryptoxanthin. EC 1.14.13.-, 1.14.13.129; KEGG R07558; MetaCyc RXN-8025; also called BETA-OHASE 1 (BETA-HYDROXYLASE 1); beta-carotene hydroxylase; CrtZ; beta-carotene 3,3'-monooxygenase; not balanced as written (MI:O:1)
beta-cryptoxanthin,NADH:oxygen 3'-oxidoreductase (rxn07390): beta-Cryptoxanthin => Zeaxanthin. EC 1.14.13.-, 1.14.13.129; KEGG R07559; MetaCyc RXN-8026; also called BETA-OHASE 1 (BETA-HYDROXYLASE 1); beta-carotene hydroxylase; CrtZ; beta-carotene,NADH:oxygen 3-oxidoreductase; not balanced as written (MI:O:1)
echinenone,NADH:oxygen 3'-oxidoreductase (rxn07392): Echinenone => 3-Hydroxyechinenone. EC 1.14.13.-, 1.14.13.129; KEGG R07561; also called BETA-OHASE 1 (BETA-HYDROXYLASE 1); beta-carotene hydroxylase; not balanced as written (MI:O:1)
canthaxanthin,NADH:oxygen 3-oxidoreductase (rxn07399): Canthaxanthin => Adonirubin. EC 1.14.13.-, 1.14.13.129; KEGG R07568; also called BETA-OHASE 1 (BETA-HYDROXYLASE 1); beta-carotene hydroxylase; not balanced as written (MI:O:1)
3'-hydroxyechinenone,NADH:oxygen 3-oxidoreductase (rxn07400): 3-Hydroxyechinenone => Adonixanthin. EC 1.14.13.-, 1.14.13.129; KEGG R07569; also called BETA-OHASE 1 (BETA-HYDROXYLASE 1); beta-carotene hydroxylase; not balanced as written (MI:O:1)
phoenicoxanthin,NADH:oxygen 3'-oxidoreductase (rxn07403): Adonirubin => Astaxanthin. EC 1.14.13.-, 1.14.13.129; KEGG R07572; also called BETA-OHASE 1 (BETA-HYDROXYLASE 1); beta-carotene hydroxylase; not balanced as written (MI:O:1)
R07663 (rxn07478): O2 + 4 H+ + 2 Tosylate => 2 Sulfite + 2 p-Cresol. EC 1.14.13.-; KEGG R07663; not balanced as written (CI:-4)
R07665 (rxn07480): NADH + O2 + H+ + m-Cresol => H2O + NAD + 3-Hydroxybenzyl alcohol. EC 1.14.13.-; KEGG R07665; MetaCyc 3-5-XYLENOL-METHYLHYDROXYLASE-RXN; also called 3,5-xylenol methylhydroxylase
R07709 (rxn07523): NADH + O2 + H+ + SALC => H2O + NAD + Gentisate. EC 1.14.13.-, 1.14.13.172; KEGG R07709; MetaCyc RXN-10446; Rhea 35307, 35308, 35309, 35310; also called salicylate,NADH:oxygen oxidoreductase (5-hydroxylating)
salicylate,NADPH:oxygen oxidoreductase (5-hydroxylating) (rxn07524): NADPH + O2 + H+ + SALC => H2O + NADP + Gentisate. EC 1.14.13.-; KEGG R07710
R07711 (rxn07525): NADPH + O2 + H+ + Liquiritigenin => H2O + NADP + 6,7,4'-Trihydroxyflavanone. EC 1.14.13.-; KEGG R07711; MetaCyc RXN-7654
6,7,4'-trihydroxyflavanone,NADPH:oxygen oxidoreductase (isoflavanone-forming) (rxn07529): NADPH + O2 + H+ + 6,7,4'-Trihydroxyflavanone => H2O + NADP + 2,6,7,4'-Tetrahydroxyisoflavanone. EC 1.14.13.-, 1.14.13.86; KEGG R07715; MetaCyc RXN-7655; also called (isoflavanone-forming); 6,7,4'-trihydroxyflavanone,NADPH:oxygen oxidoreductase; 6,7,4'-trihydroxyflavanone,NADPH:oxygen oxidoreductase (hydroxylating, aryl migration)
p-coumarate 3-hydroxylase (rxn07617): 4-Coumarate => Caffeate. EC 1.14.13.-; KEGG R07826; not balanced as written (MI:O:1)
R07836 (rxn07627): NADPH + O2 + H+ + Thiobenzamide => H2O + NADP + Thiobenzamide S-oxide. EC 1.14.13.-; KEGG R07836
R07837 (rxn07628): NADPH + O2 + Thiobenzamide S-oxide => H2O + NADP + Thiobenzamide S,S-dioxide. EC 1.14.13.-; KEGG R07837
R08148 (rxn11534): NADPH + O2 + H+ + Methyl farnesoate => H2O + NADP + Juvenile hormone III. EC 1.14.13.-; KEGG R08148; MetaCyc RXN-11621
cholesterol,NADPH:oxygen oxidoreductase (5alpha,6alpha-epoxidizing) (rxn11556): NADPH + O2 + H+ + Cholesterol => H2O + NADP + Cholesterol-5alpha,6alpha-epoxide. EC 1.14.13.-; KEGG R01452
R04790 (rxn11621): NADPH + O2 + H+ + 5-Cholestene => H2O + NADP + 5,6alpha-Epoxy-5alpha-cholestane. EC 1.14.13.-; KEGG R04790
R04947 (rxn11638): A + N-Hydroxy-amino acid <=> AH2 + 2-Oxoacid oxime. EC 1.14.13.-; KEGG R04947; not balanced as written (MI:H:-3/N:-1/R:-1|CI:-1)
R05418 (rxn11653): NADH + O2 + H+ + 2,4,5-Trichlorophenoxyacetic acid => H2O + NAD + Glyoxalate + 2,4,5-Trichlorophenol. EC 1.14.13.-; KEGG R05418; MetaCyc RXN-10133
3-epi-6-deoxocathasterone,NADPH:oxygen oxidoreductase (C-23-hydroxylating) (rxn11688): 3-epi-6-Deoxocathasterone => 6-Deoxotyphasterol. EC 1.14.13.-, 1.14.13.112; KEGG R07792; MetaCyc RXN-11531; not balanced as written (MI:O:1)
R_L_tryptophan_NADPH_oxygen_oxidoreductase__N_hydroxylating__decarboxylating_ (rxn11697): NADPH + O2 + L-Tryptophan <=> H2O + NADP + CO2 + H+ + Indole-3-acetaldoxime. EC 1.14.13.-; also called R_L_tryptophan_NADPH_oxygen_oxidoreductase_N_hydroxylating__decarboxylating_; not balanced as written (CI:2)
toluene, ferredoxin:oxygen oxidoreductase (rxn11959): H2O + Phenylcarbinol + Oxidizedferredoxin <=> O2 + 2 H+ + Toluol + Reducedferredoxin. EC 1.14.13.-, 1.14.15.-; KEGG R02550; also called toluene/o-xylene monooxygenase
homomethionine,NADPH:oxygen oxidoreductase (N-hydroxylating, decarboxylating) (rxn13984): 2 NADPH + 2 O2 + 2 H+ + Homomethionine => 3 H2O + 2 NADP + CO2 + 4-Methylthiobutanaldoxime. EC 1.14.13.-; KEGG R08665; MetaCyc RXN-2206; also called homomethionine,NADPH:oxygen oxidoreductase (N-hydroxylating,decarboxylating)
dihomomethionine,NADPH:oxygen oxidoreductase (N-hydroxylating, decarboxylating) (rxn13986): 2 NADPH + 2 O2 + 2 H+ + Dihomomethionine => 3 H2O + 2 NADP + CO2 + 5-Methylthiopentanaldoxime. EC 1.14.13.-; KEGG R08670; MetaCyc RXNQT-4309; also called dihomomethionine,NADPH:oxygen oxidoreductase (N-hydroxylating,decarboxylating)
nitrile,NADPH:oxygen oxidoreductase (rxn13987): NADPH + O2 + H+ + R-CN <=> H2O + NADP + Cyanohydrin. EC 1.14.13.-; KEGG R02829; not balanced as written (MI:C:1/H:1/R:1)
tryptamine,NADPH:oxygen oxidoreductase (N-hydroxylating) (rxn14082): NADPH + O2 + Tryptamine => H2O + NADP + N-Hydroxyl-tryptamine. EC 1.14.13.-; KEGG R08604; MetaCyc RXN-1405
L-phenylalanine,NADPH:oxygen oxidoreductase (N-hydroxylating, decarboxylating) (rxn14127): 2 NADPH + 2 O2 + 2 H+ + L-Homophenylalanine => 3 H2O + 2 NADP + CO2 + 3-Phenylpropionaldoxim. EC 1.14.13.-; KEGG R08655; also called L-phenylalanine,NADPH:oxygen oxidoreductase (N-hydroxylating,decarboxylating)
benzoate,NADPH:oxygen oxidoreductase (2-hydroxylating) (rxn14134): NADPH + O2 + H+ + Benzoate => H2O + NADP + SALC. EC 1.14.13.-; KEGG R08838; MetaCyc RXN-11271
amino-acid,NADPH:oxygen oxidoreductase (N-hydroxylating, decarboxylating) (rxn14155): 2 NADPH + 2 O2 + 3 H+ + Amino acid <=> 3 H2O + 2 NADP + CO2 + Aldoxime. EC 1.14.13.-; KEGG R08684; also called amino-acid,NADPH:oxygen oxidoreductase (N-hydroxylating,decarboxylating)
hexahomomethionine,NADPH:oxygen oxidoreductase (N-hydroxylating, decarboxylating) (rxn14161): 2 NADPH + 2 O2 + 2 H+ + Hexahomomethionine => 3 H2O + 2 NADP + CO2 + 9-Methylthiononanaldoxime. EC 1.14.13.-; KEGG R08675; MetaCyc RXNQT-4313; also called hexahomomethionine,NADPH:oxygen oxidoreductase (N-hydroxylating,decarboxylating)
pentahomomethionine,NADPH:oxygen oxidoreductase (N-hydroxylating, decarboxylating) (rxn14237): 2 NADPH + 2 O2 + 2 H+ + Pentahomomethionine => 3 H2O + 2 NADP + CO2 + 8-Methylthiooctanaldoxime. EC 1.14.13.-; KEGG R08674; MetaCyc RXNQT-4312; also called pentahomomethionine,NADPH:oxygen oxidoreductase (N-hydroxylating,decarboxylating)
trihomomethionine,NADPH:oxygen oxidoreductase (N-hydroxylating, decarboxylating) (rxn14285): 2 NADPH + 2 O2 + 2 H+ + Trihomomethionine => 3 H2O + 2 NADP + CO2 + 6-Methylthiohexanaldoxime. EC 1.14.13.-; KEGG R08672; MetaCyc RXNQT-4310; also called trihomomethionine,NADPH:oxygen oxidoreductase (N-hydroxylating,decarboxylating)
tetrahomomethionine,NADPH:oxygen oxidoreductase (N-hydroxylating, decarboxylating) (rxn14305): 2 NADPH + 2 O2 + 2 H+ + Tetrahomomethionine => 3 H2O + 2 NADP + CO2 + 7-Methylthioheptanaldoxime. EC 1.14.13.-; KEGG R08673; MetaCyc RXNQT-4311; also called tetrahomomethionine,NADPH:oxygen oxidoreductase (N-hydroxylating,decarboxylating)
L-leucine,NADPH:oxygen oxidoreductase (N-hydroxylating, decarboxylating) (rxn14376): 2 NADPH + 2 O2 + 2 H+ + L-Leucine => 3 H2O + 2 NADP + CO2 + 3-Methylbutyraldehyde oxime. EC 1.14.13.-; KEGG R08664; also called L-leucine,NADPH:oxygen oxidoreductase (N-hydroxylating,decarboxylating)
4-imidazolone-5-propanoate:oxygen oxidoreductase (rxn14394): H2O + O2 + 4-Imidazolone-5-propanoate => H2O2 + Hydantoin-propionate. EC 1.14.13.-, 1.17.3.-, 1.17.3.2; KEGG R00069; MetaCyc IMIDHYD-RXN
alpha-Pinene monooxygenase (rxn15612): NADH + O2 + H+ + (+)-alpha-Pinene => H2O + NAD + alpha-Pinene-oxide. EC 1.14.13.-; KEGG R06406
alpha-Pinene monooxygenase (rxn15613): NADH + O2 + H+ + alpha-Pinene => H2O + NAD + alpha-Pinene-oxide. EC 1.14.13.-, 1.14.13..-, 1.14.13.155; KEGG R06406; MetaCyc RXN-12972; Rhea 32891, 32892, 32893, 32894; obsolete duplicate of rxn04269
22alpha-hydroxy-campesterol,NADPH:oxygen oxidoreductase (C-23-hydroxylating) (rxn15700): NADPH + O2 + H+ + 22alpha-Hydroxy-campesterol => H2O + NADP + (22R,23R)-22,23-Dihydroxycampesterol. EC 1.14.13.-, 1.14.13.112; KEGG R07786; MetaCyc RXN-11529
22alpha-hydroxy-campest-4-en-3-one,NADPH:oxygen oxidoreductase (C-23-hydroxylating) (rxn15701): NADPH + O2 + H+ + 22alpha-Hydroxy-campest-4-en-3-one => H2O + NADP + (22R,23R)-22,23-Dihydroxy-campest-4-en-3-one. EC 1.14.13.-, 1.14.13.112; KEGG R07787; MetaCyc RXN-11530
R08773 (rxn15782): O2 + 2-Polyprenyl-6-methoxyphenol <=> H2O + 2-Polyprenyl-6-methoxy-1,4-benzoquinone. EC 1.14.13.-; KEGG R08773
R08775 (rxn15784): NADPH + O2 + 2-Polyprenyl-3-methyl-6-methoxy-1,4-benzoquinone <=> H2O + NADP + 2-Polyprenyl-3-methyl-5-hydroxy-6-methoxy-1,4-benzoquinone. EC 1.14.13.-; KEGG R08775
R08984 (rxn15888): N1,N5,N10-Tricoumaroyl spermidine => N1,N5,N10-Tricaffeoyl spermidine. EC 1.14.13.-; KEGG R08984; not balanced as written (MI:O:3)
R08986 (rxn15890): N1,N5,N10-Triferuloyl spermidine => N1,N5,N10-Tri-(hydroxyferuloyl)-spermidine. EC 1.14.13.-; KEGG R08986; not balanced as written (MI:O:3)
R08990 (rxn15894): 5-Deoxystrigol => Strigol. EC 1.14.13.-; KEGG R08990; not balanced as written (MI:O:1)
R09108 (rxn15973): Palustradiene => Palustradienol. EC 1.14.13.-; KEGG R09108; not balanced as written (MI:O:1)
R09109 (rxn15974): Palustradienol => 2 H+ + Palustradienal. EC 1.14.13.-; dG'0 -6.6 +/- 0.5 kcal/mol (eQuilibrator); KEGG R09109; not balanced as written (CI:2)
R09112 (rxn15977): Isopimara-7,15-diene => Isopimaradienol. EC 1.14.13.-; KEGG R09112; not balanced as written (MI:O:1)
R09113 (rxn15978): Isopimaradienol => 2 H+ + Isopimaradienal. EC 1.14.13.-; dG'0 -6.6 +/- 0.5 kcal/mol (eQuilibrator); KEGG R09113; not balanced as written (CI:2)
R09141 (rxn16003): NADH + O2 + H+ + TCE => H2O + NAD + TCE epoxide. EC 1.14.13.-; KEGG R09141
R09148 (rxn16010): NADH + O2 + H+ + 1,1,1-Trichloroethane => H2O + NAD + Trichloroethanol. EC 1.14.13.-; KEGG R09148
premithramycin-B,NADPH:oxygen oxidoreductase (rxn16194): NADPH + O2 + 2 H+ + Premithramycin B => NADP + CO2 + Mithramycin DK. EC 1.14.13.-; KEGG R09353
5-epiaristolochene,NADPH:oxygen oxidoreductase (1- and 3-hydroxylating) (rxn16417): 2 NADPH + 2 O2 + 2 H+ + 5-Epiaristolochene => 2 H2O + 2 NADP + Capsidiol. EC 1.14.13.-, 1.14.13.119; KEGG R09573; MetaCyc 1.14.13.119-RXN, RXN-11908; also called 5-epiaristolochene 1,3-dihydroxylase
10beta-hydroxytaxa-4(20),11-dien-5alpha-yl-acetate,NADPH:oxygen 14-oxidoreductase (rxn16708): NADPH + O2 + H+ + 5alpha-Acetoxytaxa-4(20),11(12)-dien-10beta-ol => H2O + NADP + 10beta,14beta-dihydroxytaxa-4(20),11-dien-5alpha-yl acetate. EC 1.14.13.-, 1.14.13.146; KEGG R09867; MetaCyc RXN-8855; Rhea 31971, 31972, 31973, 31974; also called taxoid 14beta-hydroxylase
8-hydroxylinalool,NADH:oxygen 8-oxidoreductase (rxn16762): NADH + O2 + H+ + (E)-3,7-Dimethylocta-1,6-diene-3,8-diol => 2 H2O + NAD + (6E)-8-Oxolinalool. EC 1.14.13.-, 1.14.13.151; KEGG R09924; MetaCyc RXN-12966
2-OCTAPRENYL-6-METHOXYPHENOL-HYDROX-RXN.c (rxn17394): NADPH + O2 + H+ + 2-Octaprenyl-6-methoxyphenol => H2O + NADP + 2-Octaprenyl-6-methoxy-1,4-benzoquinol. EC 1.14.13.-; MetaCyc 2-OCTAPRENYL-6-METHOXYPHENOL-HYDROX-RXN; Rhea 29407, 29408, 29409, 29410
IMIDHYD-RXN.c (rxn19923): O2 + 2 4-Imidazolone-5-propanoate + 2 Donor-H2 <=> 2 H+ + 2 Hydantoin-propionate + 2 Acceptor. EC 1.14.13.-; MetaCyc IMIDHYD-RXN; not balanced as written (CPDFORMERROR)
3,7-dimethylocta-1,6-dien-3-ol,hydrogen-donor:oxygen oxidoreductase (8-hydroxylating) (rxn20038): NADH + O2 + H+ + Linalools => H2O + NAD + (E)-3,7-Dimethylocta-1,6-diene-3,8-diol. EC 1.14.13.-; MetaCyc LINALOOL-8-MONOOXYGENASE-RXN; also called linalool 8-monooxygenase
m-cresol-methylcatechol (rxn20067): NADH + O2 + H+ + p-Cresol => H2O + NAD + 4-Methylcatechol. EC 1.14.13.-; MetaCyc M-CRESOL-METHYLCATECHOL-RXN; also called toluene-3-monooxygenase
methylphenol monooxygenase (rxn20470): NADH + O2 + H+ + o-Cresol => H2O + NAD + 3-Methylcatechol. EC 1.14.13.-; MetaCyc O-CRESOL-METHYLCATECHOL-RXN; Rhea 57948, 57949, 57950, 57951
R307-RXN.c (rxn20708): NADH + O2 + H+ + Resorcin => H2O + NAD + Hydroxyquinol. EC 1.14.13.-, 1.14.13.220; MetaCyc R307-RXN, RXN-17558; Rhea 49684, 49685, 49686, 49687
R361-RXN.c (rxn20711): NADH + O2 + H+ + 4-Nitrotoluene => H2O + NAD + 4-nitrobenzyl alcohol. EC 1.14.13.-; MetaCyc R361-RXN
5-hydroxyadamantan-2-one monooxygenase (rxn20721): NADH + O2 + H+ + 5-hydroxyadamantan-2-one => H2O + NAD + 1-hydroxy-4-oxahomoadamantan-5-one. EC 1.14.13.-; MetaCyc R422-RXN
adamantanone monooxygenase (rxn20722): NADH + O2 + H+ + 2-adamantanone => H2O + NAD + 4-oxahomoadamantan-5-one. EC 1.14.13.-; MetaCyc R423-RXN
R543-RXN.c (rxn20739): NADH + O2 + H+ + 2,5-Diketocamphane => H2O + NAD + 5-Oxo-1,2-campholide. EC 1.14.13.-, 1.14.13.162; KEGG R04102; MetaCyc R543-RXN; also called (+)-bornane-2,5-dione,NADH:oxygen oxidoreductase (1,2-lactonizing)
(2,2,3-trimethyl-5-oxocyclopent-3-enyl)acetyl-CoA 1,5-monooxygenase (rxn20742): NADPH + O2 + H+ + 2-Oxo-delta3-4,5,5-trimethylcyclopentenylacetyl-CoA => H2O + NADP + 5-hydroxy-3,4,4-trimethyl-delta2-pimelyl-CoA-delta-lactone. EC 1.14.13.-, 1.14.13.160; MetaCyc R546-RXN; Rhea 33015, 33016, 33017, 33018
RXN-10127.c (rxn20873): NADPH + O2 + H+ + 2-Chlorophenol => H2O + NADP + 3-Chlorocatechol. EC 1.14.13.-; MetaCyc RXN-10127
RXN-10128.c (rxn20874): NADPH + O2 + H+ + 3-Chlorophenol => H2O + NADP + 3-Chlorocatechol. EC 1.14.13.-; MetaCyc RXN-10128
RXN-10129.c (rxn20875): NADPH + O2 + H+ + 3-Chlorophenol => H2O + NADP + 4-Chlorocatechol. EC 1.14.13.-; MetaCyc RXN-10129
RXN-1063.c (rxn20987): 2 NADPH + O2 + Oleate => H2O + 2 NADP + 18-Hydroxyoleate. EC 1.14.13.-; MetaCyc RXN-1063; not balanced as written (CI:2)
RXN-1063.r (rxn20988): 2 NADPH + O2 + Oleate => H2O + 2 NADP + 18-Hydroxyoleate. EC 1.14.13.-; MetaCyc RXN-1063; not balanced as written (CI:2); obsolete duplicate of rxn20987, rxn20989
RXN-1063.v (rxn20989): 2 NADPH + O2 + Oleate => H2O + 2 NADP + 18-Hydroxyoleate. EC 1.14.13.-; MetaCyc RXN-1063; not balanced as written (CI:2); obsolete duplicate of rxn20987, rxn20988
RXN-1121.v (rxn21497): NADPH + O2 + H+ + Ferulate => H2O + NADP + 5-Hydroxyferulate. EC 1.14.13.-; KEGG R07440; MetaCyc RXN-1121; obsolete duplicate of rxn02554, rxn31789
laurate hydroxylase (rxn21636): NADPH + O2 + H+ + ddca => H2O + NADP + 12-Hydroxydodecanoic acid. EC 1.14.13.-; MetaCyc RXN-11324
RXN-11336.c (rxn21647): NADH + O2 + H+ + ddca => H2O + NAD + 12-Hydroxydodecanoic acid. EC 1.14.13.-; MetaCyc RXN-11336
RXN-11340.c (rxn21651): NADPH + O2 + H+ + ddca => H2O + NADP + omega-1 laurate. EC 1.14.13.-; MetaCyc RXN-11340
RXN-1142.v (rxn21808): NADPH + O2 + H+ + Ferulaldehyde => H2O + NADP + 5-Hydroxyconiferaldehyde. EC 1.14.13.-; KEGG R06572; MetaCyc RXN-1142; obsolete duplicate of rxn04426, rxn32872
RXN-1144.v (rxn21829): NADPH + O2 + H+ + Coniferol => H2O + NADP + 5-Hydroxyconiferyl alcohol. EC 1.14.13.-; KEGG R06573; MetaCyc RXN-1144; obsolete duplicate of rxn04427, rxn33211
D-limonene 7-hydroxylase (rxn21872): NADH + O2 + H+ + (+)-Limonene => H2O + NAD + Perillyl-Alcohols. EC 1.14.13.-; MetaCyc RXN-11493
RXN-11529.v (rxn21914): NADPH + O2 + H+ + 22alpha-Hydroxy-campesterol => H2O + NADP + (22R,23R)-22,23-Dihydroxycampesterol. EC 1.14.13.-, 1.14.13.112; KEGG R07786; MetaCyc RXN-11529; also called 22alpha-hydroxy-campesterol,NADPH:oxygen oxidoreductase (C-23-hydroxylating); obsolete duplicate of rxn15700
RXN-11530.v (rxn21915): NADPH + O2 + H+ + 22alpha-Hydroxy-campest-4-en-3-one => H2O + NADP + (22R,23R)-22,23-Dihydroxy-campest-4-en-3-one. EC 1.14.13.-, 1.14.13.112; KEGG R07787; MetaCyc RXN-11530; also called 22alpha-hydroxy-campest-4-en-3-one,NADPH:oxygen oxidoreductase (C-23-hydroxylating); obsolete duplicate of rxn15701
RXN-11531.v (rxn21916): NADPH + O2 + H+ + 3-epi-6-Deoxocathasterone => H2O + NADP + 6-Deoxotyphasterol. EC 1.14.13.-; KEGG R07792; MetaCyc RXN-11531
RXN-11537.c (rxn21919): NADPH + O2 + H+ + Teasterone => H2O + NADP + 7-Oxateasterone. EC 1.14.13.-; MetaCyc RXN-11537
RXN-11538.c (rxn21920): NADPH + O2 + H+ + Typhasterol => H2O + NADP + 7-Oxatyphasterol. EC 1.14.13.-; MetaCyc RXN-11538
RXN-11671.c (rxn22041): NADPH + O2 + H+ + 1-16:0-2-18:2-phosphatidylcholine => H2O + NADP + 1-palmitoyl-2-vernoloyl-phosphatidylcholine. EC 1.14.13.-; MetaCyc RXN-11671
RXN-11770.c (rxn22125): NADPH + O2 + H+ + Farnesoic acid => H2O + NADP + Juvenile hormone III acid. EC 1.14.13.-; MetaCyc RXN-11770
pyocyanin hydroxylase (rxn22220): NADH + O2 + H+ + 5-methyl-phenazine-1-carboxylate => H2O + NAD + CO2 + Pyocyanine. EC 1.14.13.-; MetaCyc RXN-11898; Rhea 48976, 48977, 48978, 48979
RXN-11911.c (rxn22225): NADPH + O2 + H+ + Nerolidol => 2 H2O + NADP + (3E)-4,8-dimethyl-1,3,7-nonatriene + 1-buten-3-one. EC 1.14.13.-; MetaCyc RXN-11911
RXN-11925.c (rxn22236): NADH + O2 + H+ + 4alpha-hydroxymethyl,4beta,14alpha-dimethyl-9beta,19-cyclo-5alpha-ergost-24(241)-en-3beta-ol + FERRICYTOCHROME-B5 <=> 2 H2O + NAD + 4alpha-formyl,4beta,14alpha-dimethyl-9beta,19-cyclo-5alpha-ergost-24(241)-en-3beta-ol + FERROCYTOCHROME-B5. EC 1.14.13.-; MetaCyc RXN-11925; not balanced as written (CI:-1)
RXN-11926.c (rxn22237): NADH + O2 + H+ + 24-Methylenecycloartanol + FERRICYTOCHROME-B5 <=> H2O + NAD + 4alpha-hydroxymethyl,4beta,14alpha-dimethyl-9beta,19-cyclo-5alpha-ergost-24(241)-en-3beta-ol + FERROCYTOCHROME-B5. EC 1.14.13.-; MetaCyc RXN-11926; not balanced as written (CI:-1)
RXN-11927.c (rxn22238): NADH + O2 + 4alpha-formyl,4beta,14alpha-dimethyl-9beta,19-cyclo-5alpha-ergost-24(241)-en-3beta-ol + FERRICYTOCHROME-B5 <=> H2O + NAD + 4alpha-carboxy-4beta,14alpha-dimethyl-9beta,19-cyclo-5alpha-ergost-24(241)-en-3beta-ol + FERROCYTOCHROME-B5. EC 1.14.13.-; MetaCyc RXN-11927; not balanced as written (CI:-1)
RXN-11930.c (rxn22241): NADH + O2 + H+ + 24-Methylene lophenol + FERRICYTOCHROME-B5 <=> H2O + NAD + 4alpha-hydroxymethyl-ergosta-7,24(241)-dien-3beta-ol + FERROCYTOCHROME-B5. EC 1.14.13.-; MetaCyc RXN-11930; not balanced as written (CI:-1)
RXN-11931.c (rxn22242): NADH + O2 + H+ + 4alpha-hydroxymethyl-ergosta-7,24(241)-dien-3beta-ol + FERRICYTOCHROME-B5 <=> 2 H2O + NAD + 4alpha-formyl-ergosta-7,24(241)-dien-3beta-ol + FERROCYTOCHROME-B5. EC 1.14.13.-; MetaCyc RXN-11931; not balanced as written (CI:-1)
RXN-11932.c (rxn22243): NADH + O2 + 4alpha-formyl-ergosta-7,24(241)-dien-3beta-ol + FERRICYTOCHROME-B5 <=> H2O + NAD + 4alpha-carboxy-ergosta-7,24(241)-dien-3beta-ol + FERROCYTOCHROME-B5. EC 1.14.13.-; MetaCyc RXN-11932; not balanced as written (CI:-1)
RXN-11935.c (rxn22246): NADH + O2 + H+ + 24-Ethylidene lophenol + FERRICYTOCHROME-B5 <=> H2O + NAD + 4alpha-hydroxymethyl-stigmasta-7,24(241)-dien-3beta-ol + FERROCYTOCHROME-B5. EC 1.14.13.-; MetaCyc RXN-11935; not balanced as written (CI:-1)
RXN-11936.c (rxn22247): NADH + O2 + H+ + 4alpha-hydroxymethyl-stigmasta-7,24(241)-dien-3beta-ol + FERRICYTOCHROME-B5 <=> 2 H2O + NAD + 4alpha-formyl-stigmasta-7,24(241)-dien-3beta-ol + FERROCYTOCHROME-B5. EC 1.14.13.-; MetaCyc RXN-11936; not balanced as written (CI:-1)
RXN-11937.c (rxn22248): NADH + O2 + 4alpha-formyl-stigmasta-7,24(241)-dien-3beta-ol + FERRICYTOCHROME-B5 <=> H2O + NAD + 4alpha-carboxy-stigmasta-7,24(241)-dien-3beta-ol + FERROCYTOCHROME-B5. EC 1.14.13.-; MetaCyc RXN-11937; not balanced as written (CI:-1)
RXN-11946.c (rxn22256): NADH + O2 + H+ + Cycloartenol + FERRICYTOCHROME-B5 <=> H2O + NAD + 30-hydroxycycloartenol + FERROCYTOCHROME-B5. EC 1.14.13.-; MetaCyc RXN-11946; not balanced as written (CI:-1)
RXN-11947.c (rxn22257): NADH + O2 + H+ + 30-hydroxycycloartenol + FERRICYTOCHROME-B5 <=> 2 H2O + NAD + 4alpha-formyl,4beta,14alpha-dimethyl-9beta,19-cyclo-5alpha-cholest-24-en-3beta-ol + FERROCYTOCHROME-B5. EC 1.14.13.-; MetaCyc RXN-11947; not balanced as written (CI:-1)
RXN-11948.c (rxn22258): NADH + O2 + 4alpha-formyl,4beta,14alpha-dimethyl-9beta,19-cyclo-5alpha-cholest-24-en-3beta-ol + FERRICYTOCHROME-B5 <=> H2O + NAD + 4alpha-carboxy,4beta,14alpha-dimethyl-9beta,19-cyclo-5alpha-cholest-24-en-3beta-ol + FERROCYTOCHROME-B5. EC 1.14.13.-; MetaCyc RXN-11948; not balanced as written (CI:-1)